# Cumyl-PEGACLONE
KEGG compound C22782
Also called: 5-Pentyl-2-(2-phenylpropan-2-yl)-2,5-dihydro-1H-pyrido[4,3-b]indol-1-one

[Properties]
* Formula: C25H28N2O
* Exact mass: 372.2202
* Mol weight: 372.50

[Classification]
* Narcotics and psychotropics in Japan [br08308.html] > Narcotics by Cabinet Order Article 1 (163 substances)

[Cross-references]
* CAS: 2160555-55-3
* PubChem: 497620137
